Reaction: H2O + All-trans-Retinyl palmitate <-> Palmitate + 11-cis-Retinol (SABIO-RK)
MetaNetX Reaction: MNXR151235
Rhea Reaction: 31778 31776 31777 31775
MetaCyc Reaction: RXN-14038

Bos taurus: all-trans-retinyl-palmitate hydrolase (EC 3.1.1.64), RPE65 (Q28175). Source: Rpe65 is the retinoid isomerase in bovine retinal pigment epithelium (PMID 16096063).
  - All-trans-Retinyl palmitate + H2O => 11-cis-Retinol + Palmitate; tissue retinal pigment epithelium; rate law Michaelis-Menten; recombinant; pH 7.5, 37 °C; Vmax 4.35e-10 ± 4.667e-12 mol s^-1 g^-1, concentration(All-trans-Retinyl palmitate) 1.25e-07 to 0.000125 M, Km(All-trans-Retinyl palmitate) 7.1e-06 ± 2.4e-07 M